Maleylacetate (cpd01498) in ModelSEED biochemistry

formula C6H4O5, charge -2, mass 156.0; SMILES O=C([O-])/C=C\C(=O)CC(=O)[O-]; InChIKey SOXXPQLIZIPMIZ-UPHRSURJSA-L

Synonyms: (2E,4Z)-3-hydroxyhexa-2,4-dienedioate; (2Z)-4-oxohex-2-enedioate; 2-Maleylacetate; 2-maleylacetate; 3-hydroxy-cis,cis-muconate dianion; 4-Oxohex-2-enedioate; 4-oxohex-2-enedioate

KEGG C02222; MetaCyc CPD-294; ChEBI 16468, 58139

Formed in:
- O2 + Hydroxyquinol => 2 H+ + Maleylacetate (rxn02745, EC 1.13.11.37)
- H2O + 4-Carboxymethylenebut-2-en-4-olide <=> H+ + Maleylacetate (rxn02747, EC 3.1.1.45)
- H2O + NAD + 4-Hydroxymuconic semialdehyde => NADH + 2 H+ + Maleylacetate (rxn03551, EC 1.2.1.61)
- NADH + 2-Chloromaleylacetate <=> NAD + Maleylacetate (rxn03656, EC 1.3.1.32)
- H2O + 4-Sulfolactone => H+ + Sulfite + Maleylacetate (rxn03720, EC 3.1.1.-, 3.1.1.92)
- H2O + trans-4-Carboxymethylenebut-2-en-4-olide <=> H+ + Maleylacetate (rxn04653, EC 3.1.1.45)
- NADH + 2-Chloromaleylacetate <=> NAD + Cl- + Maleylacetate (rxn06904, EC 1.3.1.32)
- NADH + 2-Bromomaleylacetate <=> NAD + HBr + Maleylacetate (rxn07595, EC 1.3.1.32)
- H2O + 5-Fluoromuconolactone <=> 2 H+ + F- + Maleylacetate (rxn07908, EC 3.1.1.45)
- H2O + 4-Fluoromuconolactone <=> 2 H+ + F- + Maleylacetate (rxn07909, EC 3.1.1.45)
- 3-Oxoadipate + NAD-P-OR-NOP <=> H+ + Maleylacetate + NADH-P-OR-NOP (rxn20159, EC 1.3.1.32)
- H2O + 5-chlorocarbonyl-4-hydroxy-penta-2,4-dienate => 2 H+ + Cl- + Maleylacetate (rxn20842)
- NADH + 5-chloromaleylacetate <=> NAD + Cl- + Maleylacetate (rxn25911)
- H2O + 2-Chloro-5-oxo-2,5-dihydrofuran-2-acetate <=> 2 H+ + Cl- + Maleylacetate (rxn25933)
- H2O + trans-4-Carboxymethylenebut-2-en-4-olide => ADP + Maleylacetate (rxn31716, EC 3.1.1.45)
- 5-chloro-3-oxoadipate <=> H+ + Cl- + Maleylacetate (rxn44247)
- (2Z,4E)-4-hydroxy-6-methoxy-6-oxohexa-2,4-dienoate => Maleylacetate (rxn59459)
Consumed in:
- NADH + H+ + Maleylacetate => NAD + 3-Oxoadipate (rxn02141, EC 1.3.1.32)
- NADPH + H+ + Maleylacetate => NADP + 3-Oxoadipate (rxn02142, EC 1.3.1.32)
- Maleylacetate <=> 3-Hydroxy-cis,cis-muconate (rxn02746)